Pathway figure: An Atypical Case of Congenital Erythropoietic Porphyria
Paper: An Atypical Case of Congenital Erythropoietic Porphyria. Bénédicte Sudrié-Arnaud, et al. Genes (Basel). 2021 Nov;12(11):1828. PMC8620571, F1
Possible Homo sapiens genes, matched automatically to the figure's text: UROS, UROD, CPOX, PPOX, FECH, ALAS1, ALAS2, ALAD, HMBS

Caption: The human biosynthetic pathway of heme. ALAS: Aminolevulinic acid synthase, ALAD: Aminolevulinic acid dehydratase, HMBS: Hydroxymethylbilane synthase, UROS: Uroporphyrinogen III synthase, UROD: Uroporphyrinogen decarboxylase, CPOX: Coproporphyrinogen oxidase, PPOX: Protoporphyrinogen oxidase, FECH: Ferrochelatase.
